Calcium
Anas platyrhynchos, Comparative Toxicogenomics Database, MeSH D002118

Effects on cell and tissue processes:
- 7-methyl-5-(1-((3-(trifluoromethyl)phenyl)acetyl)-2,3-dihydro-1H-indol-5-yl)-7H-pyrrolo(2,3-d)pyrimidin-4-amine inhibits the reaction [[Vanadates affects cellular calcium ion homeostasis] which results in increased abundance of Calcium], in Kidney Tubules, Epithelial Cells, Cells, Cultured, Intracellular Space (PMID 35588787)
- Chloroquine promotes the reaction [[Vanadates affects cellular calcium ion homeostasis] which results in increased abundance of Calcium], in Kidney Tubules, Epithelial Cells, Cells, Cultured, Intracellular Space (PMID 35588787)
- [Vanadates affects cellular calcium ion homeostasis] which results in increased abundance of Calcium, in Kidney Tubules, Epithelial Cells, Cells, Cultured, Intracellular Space (PMID 35588787)
